Measured equilibrium constants and enthalpies of enzyme-catalysed reactions
L-alanine(aq) + 2-oxoglutarate(aq) = pyruvate(aq) + L-glutamate(aq)
  Tewari Y.B.; Kishore N.; Goldberg R.N.; Luong T. N.; J. Chem. Thermodyn.; 30 777 (1998). Method: calorimetry. Buffer: phosphate.
  - ΔH 5.2 kJ/mol, T 298.15 K, pH 7.37
L-alanine(aq) + 2-oxoglutarate(aq) = pyruvate(aq) + L-glutamate(aq)
  Segal H.L.; Beattie D.S.; Hopper S.; J. Biol. Chem.; 237 1914 (1962). Method: spectrophotometry. Buffer: phosphate (0.1 mol dm-3).
  - K' 0.61, T 310.15 K, pH 7.3, rating B
L-alanine(aq) + 2-oxoglutarate(aq) = pyruvate(aq) + L-glutamate(aq)
  Bulos B.; Handler P.; J. Biol. Chem.; 240 3283 (1965). Method: spectrophotometry. Buffer: glyclyglycine (0.045 mol dm-3).
  - K' 2.2, T 298.15 K, pH 8, rating C
L-alanine(aq) + 2-oxoglutarate(aq) = pyruvate(aq) + L-glutamate(aq)
  Lenard P.; Straub F.B.; Stud. Inst. Med. Chem. Univ. Szeged; 2 59 (1942). Method: chemical analysis. Buffer: phosphate (0.1 mol dm-3).
  - K' 0.7, T 310.15 K, pH 7.3, rating C
L-alanine(aq) + 2-oxoglutarate(aq) = pyruvate(aq) + L-glutamate(aq)
  Darling S.; Acta Physiol. Scand.; 10 150 (1945). Method: spectrophotometry. Buffer: phosphate (0.2 mol dm-3).
  - K' 0.48, T 298.15 K, pH 7.15, rating C
  - K' 0.48, T 308.15 K, pH 7.15, rating C
L-alanine(aq) + 2-oxoglutarate(aq) = pyruvate(aq) + L-glutamate(aq)
  Brosnan J.T.; "Studies Related to Ammonia Metabolism in Animal Tissues"; Thesis Oxford University (1968). Method: spectrophotometry. Buffer: phosphate (0.1 mol dm-3).
  - K' 0.68, T 311.15 K, pH 7, I 0.25 M, rating A
L-alanine(aq) + 2-oxoglutarate(aq) = pyruvate(aq) + L-glutamate(aq)
  Green D.E.; Leloir L.F.; Nocito V.; J. Biol. Chem.; 161 559 (1945). Method: spectrophotometry. Buffer: phosphate (0.091 mol dm-3).
  - K' 1, T 311.15 K, pH 7.3, rating C
L-alanine(aq) + 2-oxoglutarate(aq) = pyruvate(aq) + L-glutamate(aq)
  Krebs H.A.; Biochem. J.; 54 82 (1953). Method: manometry. Buffer: phosphate (0.25 mol dm-3).
  - K' 0.658, T 298.15 K, pH 7.4, rating A
L-alanine(aq) + 2-oxoglutarate(aq) = pyruvate(aq) + L-glutamate(aq)
  Tewari Y.B.; Kishore N.; Goldberg R.N.; Luong T. N.; J. Chem. Thermodyn.; 30 777 (1998). Method: HPLC. Buffer: phosphate.
  - K' 0.72, T 298.15 K, pH 6.6, rating A
  - K' 0.78, T 298.15 K, pH 7.23, rating A
L-alanine(aq) + 2-oxoglutarate(aq) = pyruvate(aq) + L-glutamate(aq)
  Cohen P.P.; Biochem. J.; 33 1478 (1939). Buffer: phosphate (0.1 mol dm-3).
  - K' 1, T 313.15 K, pH 7.4, rating C
L-alanine(aq) + 2-oxoglutarate(aq) = pyruvate(aq) + L-glutamate(aq)
  Brosnan J.T.; Krebs H.A.; Williamson D.H.; Biochem. J.; 117 91 (1970). Method: spectrophotometry. Buffer: phosphate (0.1 mol dm-3).
  - K' 0.68, T 311.15 K, pH 7, I 0.25 M, rating A

Thermodynamics of the reactions of alanine transaminase (EC 2.6.1.2), NIST TECRDB.